Reaction: L-dehydroascorbic acid (MNXM1108062) + 14-hydroxy-D4-neuroprostane (MNXM165538) + H2O (WATER) = H(+) (MNXM1) + 14-hydroperoxy-H4-neuroprostane (MNXM727636) + L-ascorbate (MNXM727871)
Mass and charge balanced.
Compounds:
- L-dehydroascorbic acid (MNXM1108062; chebi:27956), C6H6O6, charge 0, SMILES O=C1O[C@H]([C@@H](O)CO)C(=O)C1=O
- 14-hydroxy-D4-neuroprostane (MNXM165538; biggM:CE6461), C22H31O5, charge -1, SMILES CC/C=C\C/C=C\CC(O)/C=C/[C@H]1C(=O)CC(O)[C@H]1C/C=C\CCC(=O)[O-]
- H2O (WATER; mnx:WATER), H2O, charge 0, SMILES [H]O[H]
- H(+) (MNXM1; mnx:PROTON), H, charge 1, SMILES [H+]
- 14-hydroperoxy-H4-neuroprostane (MNXM727636; biggM:CE6448), C22H31O6, charge -1, SMILES CC/C=C\C/C=C\CC(/C=C/C1C2CC(OO2)[C@H]1CC=CCCC(=O)[O-])OO
- L-ascorbate (MNXM727871; chebi:38290), C6H7O6, charge -1, SMILES O=C1O[C@H]([C@@H](O)CO)C([O-])=C1O

The same reaction in each source database:
- BiGG: H2O H2O + Dehydroascorbate + 14-hydroxy-D4-neuroprostane = L-Ascorbate + 14-hydroperoxy-H4-neuroprostane

Names: RE2873

Source identifiers: BiGG RE2873C
MetaNetX MNXR138775
